BFAR (bifunctional apoptosis regulator)
Signalling relations curated in SPIKE. Organism: Homo sapiens.

- Interacts with: UBE2D1 (Y2H) [PMID 19549727]; UBE2D2 (Y2H) [PMID 19549727]; UBE2D3 (Y2H) [PMID 19549727]; GRB2 [PMID 17474147]; SMARCD1 [PMID 12917342]; UBE2D4 (Y2H) [PMID 19549727]; ESR1 (IP) [PMID 17333335]; ZMYND10 (Y2H) [PMID 19549727]